Organism: Rattus norvegicus
Source: CORUM 5.0

Subunits:
1. Orai1
2. Stim1
3. Trpc1

Complex: Trpc1-Stim1-Orai1 complex